Increase, Programmed cell death leads to Decrease, Reproduction
Key event relationship 2553, AOP-Wiki
Upstream event: Increase, Programmed cell death
Downstream event: Decrease, Reproduction

Part of:
- Deposition of ionising energy  leading to population decline via programmed cell death (AOP 388)